Curated chemical-gene interactions, Comparative Toxicogenomics Database
Organism: Homo sapiens

Interactions in context:
- the compound inhibits the reaction [N-methylhistamine binds to HRH3 protein] (PMID 21928839)

Compound: 3-fluoro-3-(3-fluoro-4-(pyrrolidin-1-ylmethyl)phenyl)-N-(2-methylpropyl)cyclobutanecarboxamide (MeSH C569673)
